Methomyl
organism not stated, Comparative Toxicogenomics Database, MeSH D008724

Methomyl results in decreased activity of protein:
- ACHE (PMID 21237238)
